Coenzyme A biosynthesis in Azorhizobium caulinodans (strain ATCC 43989 / DSM 5975 / JCM 20966 / LMG 6465 / NBRC 14845 / NCIMB 13405 / ORS 571)

Class: Cofactor biosynthesis

Sub-pathway: CoA from (R)-pantothenate
Step 1 of 5: Pantothenate kinase, gene coaA (AZC_4496), UniProt A8HYS9, EC 2.7.1.33
  (R)-pantothenate + ATP = (R)-4'-phosphopantothenate + ADP + H(+) [RHEA:16373]
  Location: Cytoplasm
  Evidence for the pathway: by sequence model
